Organism: Homo sapiens
Source: CORUM
Cell line: ML-1 thyroid follicular cancer cells
Purification: coimmunoprecipitation
Reference: PMID 20501673

Subunits (5):
- KDR (kinase insert domain receptor): Vascular endothelial growth factor receptor 2
- MAPK1 (mitogen-activated protein kinase 1): Mitogen-activated protein kinase 1
- MAPK3 (mitogen-activated protein kinase 3): Mitogen-activated protein kinase 3
- PRKCA (protein kinase C alpha): Protein kinase C alpha type
- S1PR1 (sphingosine-1-phosphate receptor 1): Sphingosine 1-phosphate receptor 1

Complex: KDR-MAPK1-MAPK3-PRKCA-S1PR1 complex
S1P receptors form complexes with VEGFR-2 and the S1P1/VEGFR-2 complex associates with protein kinase C (PKC)-alpha and ERK1/2.The authors hypothesize that VEGFR-2 forms a signaling complex with S1P1, evoking bidirectional signaling regulating both ERK1/2 phosphorylation and haptotaxis of ML-1 cells.
Synonyms: VEGFR2-S1PR1-ERK1/2-PKC-alpha complex
Functions: G protein-coupled receptor signaling pathway; cell migration; cellular response to vascular endothelial growth factor stimulus; vascular endothelial growth factor receptor signaling pathway; ERK1 and ERK2 cascade
